Possible Homo sapiens genes, matched automatically to the figure's text: HBEGF, TAM, GRB2, SRC, BCL2, EGFR
Possible Mus musculus genes, matched automatically to the figure's text: Hbegf, ac, Grb2, Src, ras, Bcl2, Egfr

Caption: Model of estrogen signaling pathways in cancer. 17β-estradiol (E2) activates ERα or ERβ to induce the receptor dimerization, and subsequently acts as a transcription factor or interacts with other transcription factors binding to the promoter region of the target genes. E2, tamoxifen (TAM) or G1 activate the G-protein Coupled Estrogen Receptor (GPER) distributed in the nucleus, cytoplasm, and plasma membrane. Activation of GPER located in the plasma membrane stimulates steroid receptor coactivator (SRC) through a Gβγ-subunit protein pathway. The β and γ subunits of the G protein activate the SRC tyrosine kinase, which binds to the integrin ανβ1 through the SHC adapter protein. The complex activates the matrix metalloproteinase (MMP), which then cleaves the pro-heparin-binding EGF-like growth factor (proHB-EGF) and releases the heparin-binding EGF-like growth factor (HB-EGF) into the extracellular space. The free HB-EGF then transactivates the epidermal growth factor receptor (EGFR). Phosphorylation of EGFR in turn activates the downstream pathways, which can induce rapid non-genomic effects, or genomic effects regulating different genes transcription and leads to cell survival and proliferation. On the other hand, through GPER, E2, tamoxifen or G1 is able to stimulate the adenylyl cyclase activity through a Gα-subunit protein pathway, which then leads to the protein kinase A (PKA)-mediated suppression of the EGFR-induced ERK activity. Thus, via the GPER, E2, tamoxifen or G1 may balance the ERK activity by stimulating two distinct G-protein signaling pathways that have opposing effects on the EGFR-to-MAPK axis. Long-term tamoxifen treatment could sensitize the cancer cells through E2-stimulated upregulation of GPER and translocation from the endoplasmic reticulum to the plasma membrane.
Paper: G-Protein Coupled Estrogen Receptor in Breast Cancer. Li-Han Hsu, et al. Int J Mol Sci. 2019 Jan;20(2):306. PMC6359026, F3
Pathway figure: Estrogen signaling pathways in cancer
